A mathematical model

158. K23Gate_m_adjden: (nothing) => mK23_AM [AM]
   rate = (1000.0 * stim * (mK23_infin - mK23_AM) / tau_mK23)
   with mK23_infin = (25.0 / (25.0 + beta_mK23)), tau_mK23 = (1.0 / (25.0 + beta_mK23)), beta_mK23 = (E / (F + exp(((G + v_AM) / H)))), H = 10 1, G = 5 1, F = 0 1, E = 0.075 m2.s.item-1
   in AM
159. CalciumBuffering_main_dendrite: (nothing) => Ca_shell_main_dendrite [main dendrite]
   rate = (bufferon * (Ca_inf - Ca_shell_main_dendrite) / taur)
   in main dendrite
160. KMGate_m_IO3smM: (nothing) => mKM_IO3smM [IO3smM]
   rate = (1000.0 * stim * (mKM_infin - mKM_IO3smM) / tau_mKM)
   with mKM_infin = (1.0 / (1.0 + exp( - (0.1 * (35.0 + Voltage_IO3smM))))) molecules.um-2, tau_mKM = (200.0 / (3.3 * q10 * (exp((0.025 * (35.0 + Voltage_IO3smM))) + exp( - (0.05 * (35.0 + Voltage_IO3smM)))))) molecules.um-2.s-1
   in IO3smM
161. CaP2Gate_m_IO3smM: (nothing) => mCaP2_IO3smM [IO3smM]
   rate = (1000.0 * stim * (mCaP2_infin - mCaP2_IO3smM) / tau_mCaP2)
   with mCaP2_infin = (alpha_mCaP2 / (alpha_mCaP2 + beta_mCaP2)) molecules.um-2, tau_mCaP2 = (1.0 / (q10 * (alpha_mCaP2 + beta_mCaP2))) molecules.um-2.s-1, beta_mCaP2 = (E / (F + exp(((G + Voltage_IO3smM) / H)))), H = 14.5 1, G = 74 1, F = 1 1, E = 35, alpha_mCaP2 = (A / (B + exp(((C + Voltage_IO3smM) / D)))), D = -12.5 1, C = -8 1, B = 1 1, A = 8.5
   in IO3smM
162. CaTGate_h_adjden: (nothing) => hCaT_AM [AM]
   rate = (1000.0 * stim * (hCaT_infin - hCaT_AM) / tau_hCaT)
   with hCaT_infin = (alpha_hCaT / (alpha_hCaT + beta_hCaT)) molecules.um-2, tau_hCaT = (1.0 / (q10 * (alpha_hCaT + beta_hCaT))) molecules.um-2.s-1, beta_hCaT = (E / (F + exp(((G + v_AM) / H)))), H = -10 1, G = 50 1, F = 1 1, E = 0.19, alpha_hCaT = (A / (B + exp(((C + v_AM) / D)))), D = 8 1, C = 40 1, B = 1 1, A = 0.0025
   in AM
163. KDGate_m_maindend: (nothing) => mKD_MM [MM]
   rate = (1000.0 * stim * (mKD_infin - mKD_MM) / tau_mKD)
   with mKD_infin = (alpha_mKD / (alpha_mKD + beta_mKD)) molecules.um-2, tau_mKD = (10.0 / (q10 * (alpha_mKD + beta_mKD))) molecules.um-2.s-1, beta_mKD = (E / (F + exp(((G + v_MM) / H)))), H = 14.5 1, G = 99 1, F = 1 1, E = 35, alpha_mKD = (A / (B + exp(((C + v_MM) / D)))), D = -12.5 1, C = 17 1, B = 1 1, A = 8.5
   in MM
164. CaTGate_m_IO3spM: (nothing) => mCaT_IO3spM [IO3spM]
   rate = (1000.0 * stim * (mCaT_infin - mCaT_IO3spM) / tau_mCaT)
   with mCaT_infin = (alpha_mCaT / (alpha_mCaT + beta_mCaT)) molecules.um-2, tau_mCaT = (1.0 / (q10 * (alpha_mCaT + beta_mCaT))) molecules.um-2.s-1, alpha_mCaT = (A / (B + exp(((C + Voltage_IO3spM) / D)))), D = -8 1, C = 21 1, B = 1 1, A = 2.6, beta_mCaT = (E / (F + exp(((G + Voltage_IO3spM) / H)))), H = 4 1, G = 40 1, F = 1 1, E = 0.18
   in IO3spM
165. KMGate_m_smoothdistdenshort: (nothing) => mKM_smDshortM [smDshortM]
   rate = (1000.0 * stim * (mKM_infin - mKM_smDshortM) / tau_mKM)
   with mKM_infin = (1.0 / (1.0 + exp( - (0.1 * (35.0 + Voltage_smDshortM))))) molecules.um-2, tau_mKM = (200.0 / (3.3 * q10 * (exp((0.025 * (35.0 + Voltage_smDshortM))) + exp( - (0.05 * (35.0 + Voltage_smDshortM)))))) molecules.um-2.s-1
   in smDshortM
166. CalciumBuffering_UC1b1sp: (nothing) => Ca_shell_IO6sp [IO6sp]
   rate = (bufferon * (Ca_inf - Ca_shell_IO6sp) / taur)
   in IO6sp
167. KMGate_m_adjden: (nothing) => mKM_AM [AM]
   rate = (1000.0 * stim * (mKM_infin - mKM_AM) / tau_mKM)
   with mKM_infin = (1.0 / (1.0 + exp( - (0.1 * (35.0 + v_AM))))) molecules.um-2, tau_mKM = (200.0 / (3.3 * q10 * (exp((0.025 * (35.0 + v_AM))) + exp( - (0.05 * (35.0 + v_AM)))))) molecules.um-2.s-1
   in AM
168. CaTGate_h_IO3spM: (nothing) => hCaT_IO3spM [IO3spM]
   rate = (1000.0 * stim * (hCaT_infin - hCaT_IO3spM) / tau_hCaT)
   with hCaT_infin = (alpha_hCaT / (alpha_hCaT + beta_hCaT)) molecules.um-2, tau_hCaT = (1.0 / (q10 * (alpha_hCaT + beta_hCaT))) molecules.um-2.s-1, beta_hCaT = (E / (F + exp(((G + Voltage_IO3spM) / H)))), H = -10 1, G = 50 1, F = 1 1, E = 0.19, alpha_hCaT = (A / (B + exp(((C + Voltage_IO3spM) / D)))), D = 8 1, C = 40 1, B = 1 1, A = 0.0025
   in IO3spM
169. Ca_d: Ca_spine [spine] => (nothing)
   modifier: Ca_adjacent_dendrite [adjacent dendrite] (lowers the rate)
   rate = (0.75 * spineBiochemon * D * (Ca_spine - Ca_adjacent_dendrite) * (rneck ^ 2.0) / lneck / (rspine ^ 3.0))
   with D = 223 um2.s-1
   in spine
170. KDGate_m_smoothdistdenshort: (nothing) => mKD_smDshortM [smDshortM]
   rate = (1000.0 * stim * (mKD_infin - mKD_smDshortM) / tau_mKD)
   with mKD_infin = (alpha_mKD / (alpha_mKD + beta_mKD)) molecules.um-2, tau_mKD = (10.0 / (q10 * (alpha_mKD + beta_mKD))) molecules.um-2.s-1, beta_mKD = (E / (F + exp(((G + Voltage_smDshortM) / H)))), H = 14.5 1, G = 99 1, F = 1 1, E = 35, alpha_mKD = (A / (B + exp(((C + Voltage_smDshortM) / D)))), D = -12.5 1, C = 17 1, B = 1 1, A = 8.5
   in smDshortM
171. KC3Gate_z_IO6spM: (nothing) => zKC3_IO6spM [IO6spM]
   modifier: Ca_shell_IO6sp [IO6sp]
   rate = (1000.0 * stim * (zKC3_infin - zKC3_IO6spM) / tau_zKC3)
   with zKC3_infin = (1.0 / (1.0 + alpha_zKC3)) molecules.um-2, alpha_zKC3 = (400.0 / Ca_shell_IO6sp) 1.0E-12 m2.item-1
   in IO6spM
172. CaP2Gate_m_IO4smM: (nothing) => mCaP2_IO4smM [IO4smM]
   rate = (1000.0 * stim * (mCaP2_infin - mCaP2_IO4smM) / tau_mCaP2)
   with mCaP2_infin = (alpha_mCaP2 / (alpha_mCaP2 + beta_mCaP2)) molecules.um-2, tau_mCaP2 = (1.0 / (q10 * (alpha_mCaP2 + beta_mCaP2))) molecules.um-2.s-1, beta_mCaP2 = (E / (F + exp(((G + Voltage_IO4smM) / H)))), H = 14.5 1, G = 74 1, F = 1 1, E = 35, alpha_mCaP2 = (A / (B + exp(((C + Voltage_IO4smM) / D)))), D = -12.5 1, C = -8 1, B = 1 1, A = 8.5
   in IO4smM
173. CaTGate_m_IO1spM: (nothing) => mCaT_IO1spM [IO1spM]
   rate = (scaleGate * stim * (mCaT_infin - mCaT_IO1spM) / tau_mCaT)
   with mCaT_infin = (alpha_mCaT / (alpha_mCaT + beta_mCaT)) molecules.um-2, tau_mCaT = (1.0 / (q10 * (alpha_mCaT + beta_mCaT))) molecules.um-2.s-1, alpha_mCaT = (A / (B + exp(((C + Voltage_IO1spM) / D)))), D = -8 1, C = 21 1, B = 1 1, A = 2.6, beta_mCaT = (E / (F + exp(((G + Voltage_IO1spM) / H)))), H = 4 1, G = 40 1, F = 1 1, E = 0.18
   in IO1spM
174. CaTGate_m_spinydistden: (nothing) => mCaT_spDM [spDM]
   rate = (1000.0 * stim * (mCaT_infin - mCaT_spDM) / tau_mCaT)
   with mCaT_infin = (alpha_mCaT / (alpha_mCaT + beta_mCaT)) molecules.um-2, tau_mCaT = (1.0 / (q10 * (alpha_mCaT + beta_mCaT))) molecules.um-2.s-1, alpha_mCaT = (A / (B + exp(((C + v_spinyDM) / D)))), D = -8 1, C = 21 1, B = 1 1, A = 2.6, beta_mCaT = (E / (F + exp(((G + v_spinyDM) / H)))), H = 4 1, G = 40 1, v_spinyDM = Voltage_spDM mV, F = 1 1, E = 0.18
   in spDM
175. CaEGate_h_IO1spM: (nothing) => hCaE_IO1spM [IO1spM]
   rate = (scaleGate * stim * (hCaE_infin - hCaE_IO1spM) / tau_hCaE)
   with hCaE_infin = (alpha_hCaE / (alpha_hCaE + beta_hCaE)) molecules.um-2, tau_hCaE = (10.0 / (q10 * (alpha_hCaE + beta_hCaE))) molecules.um-2.s-1, beta_hCaE = (E / (F + exp(((G + Voltage_IO1spM) / H)))), H = -10 1, G = 42 1, F = 1 1, E = 0.19, alpha_hCaE = (A / (B + exp(((C + Voltage_IO1spM) / D)))), D = 8 1, C = 32 1, B = 1 1, A = 0.0025
   in IO1spM
176. CalciumBuffering_SmoothDendrite0: (nothing) => Ca_shell_IO1sm [IO1sm]
   rate = (bufferon * (Ca_inf - Ca_shell_IO1sm) / taur)
   in IO1sm
177. KAGate_h_smoothdistdenshort: (nothing) => hKA_smDshortM [smDshortM]
   rate = (1000.0 * stim * (hKA_infin - hKA_smDshortM) / tau_hKA)
   with tau_hKA = (1.0 / (q10 * (alpha_hKA + beta_hKA))), hKA_infin = (alpha_hKA / (alpha_hKA + beta_hKA)) molecules.um-2, beta_hKA = (E / (F + exp(((G + Voltage_smDshortM) / H)))), H = -10 1, G = 13 1, F = 1 1, E = 1.3, alpha_hKA = (A / (B + exp(((C + Voltage_smDshortM) / D)))), D = 8 1, C = 50 1, B = 1 1, A = 0.0175
   in smDshortM
178. CaEGate_m_IO3spM: (nothing) => mCaE_IO3spM [IO3spM]
   rate = (1000.0 * stim * (mCaE_infin - mCaE_IO3spM) / tau_mCaE)
   with mCaE_infin = (alpha_mCaE / (alpha_mCaE + beta_mCaE)) molecules.um-2, tau_mCaE = (4.0 / (q10 * (alpha_mCaE + beta_mCaE))) molecules.um-2.s-1, beta_mCaE = (E / (F + exp(((G + Voltage_IO3spM) / H)))), H = 4 1, G = 26 1, F = 1 1, E = 0.18, alpha_mCaE = (A / (B + exp(((C + Voltage_IO3spM) / D)))), D = -8 1, C = 7 1, B = 1 1, A = 2.6
   in IO3spM
179. CG_deg_adjacent_dendrite: CG_adjacent_dendrite [adjacent dendrite] => (nothing)
   modifier: CG_spine [spine]
   rate = (biochemOn * ((D * (rneck ^ 2.0) * (CG_adjacent_dendrite - CG_spine) / lneck / (r_d ^ 2.0) / l_star) + (D * (CG_adjacent_dendrite - CG_F) / l_star / lc)))
   with D = 15 um2.s-1, CG_F = 374.096 uM
   in adjacent dendrite
180. KDGate_h_IO2spM: (nothing) => hKD_IO2spM [IO2spM]
   rate = (scaleGate * stim * (hKD_infin - hKD_IO2spM) / tau_hKD)
   with hKD_infin = (alpha_hKD / (alpha_hKD + beta_hKD)) molecules.um-2, tau_hKD = (1.0 / (1.6 * q10 * (alpha_hKD + beta_hKD))) molecules.um-2.s-1, beta_hKD = (E / (F + exp(((G + Voltage_IO2spM) / H)))), H = -8 1, G = 83 1, F = 1 1, E = 0.0055, alpha_hKD = (A / (B + exp(((C + Voltage_IO2spM) / D)))), D = 8 1, C = 89 1, B = 1 1, A = 0.0015
   in IO2spM
181. CaTGate_m_IO2smM: (nothing) => mCaT_IO2smM [IO2smM]
   rate = (scaleGate * stim * (mCaT_infin - mCaT_IO2smM) / tau_mCaT)
   with mCaT_infin = (alpha_mCaT / (alpha_mCaT + beta_mCaT)) molecules.um-2, tau_mCaT = (1.0 / (q10 * (alpha_mCaT + beta_mCaT))) molecules.um-2.s-1, alpha_mCaT = (A / (B + exp(((C + Voltage_IO2smM) / D)))), D = -8 1, C = 21 1, B = 1 1, A = 2.6, beta_mCaT = (E / (F + exp(((G + Voltage_IO2smM) / H)))), H = 4 1, G = 40 1, F = 1 1, E = 0.18
   in IO2smM
182. KC3Gate_m_IO6spM: (nothing) => mKC3_IO6spM [IO6spM]
   rate = (1000.0 * stim * (mKC3_infin - mKC3_IO6spM) / tau_mKC3)
   with mKC3_infin = (7.5 / (7.5 + beta_mKC3)) molecules.um-2, tau_mKC3 = (1.0 / (7.5 + beta_mKC3)) molecules.um-2.s-1, beta_mKC3 = (E / (F + exp(((G + Voltage_IO6spM) / H)))) 1.0E-12 m2.item-1, H = 14.9 1, G = -35 1, F = 0 1, E = 0.11 1.0E-12 m2.s.item-1
   in IO6spM
183. drive_channel_adjacent_dendrite: (nothing) => Ca_shell_adjacent_dendrite [adjacent dendrite]
   modifiers: mCaT_AM [AM], hCaT_AM [AM], mCaP2_AM [AM], mCaE_AM [AM], hCaE_AM [AM]
   rate = ((drive_channel > 0.0) * drive_channel)
   with drive_channel = (Ica_AM / (2.0 * _F_nmol_ * depth)) uM.s-1, Ica_AM = ((gCaP2 * (VCaP2 - Voltage_AM)) + (gCaT * (VCaT - Voltage_AM)) + (gCaE * (VCaE - Voltage_AM))) pA.um-2, gCaT = (gCaTmax * mCaT_AM * hCaT_AM) nS.um-2, gCaP2 = (gCaP2max * mCaP2_AM) nS.um-2, gCaE = (gCaEmax * mCaE_AM * hCaE_AM) nS.um-2
   in adjacent dendrite
184. K23Gate_z_IO3spM: (nothing) => zK23_IO3spM [IO3spM]
   modifier: Ca_shell_IO3sp [IO3sp]
   rate = (1000.0 * stim * (zK23_infin - zK23_IO3spM) / tau_zK23)
   with zK23_infin = (1.0 / (1.0 + alpha_zK23)) molecules.um-2, alpha_zK23 = (20.0 / Ca_shell_IO3sp) 1.0E-12 m2.item-1
   in IO3spM
185. KMGate_m_IO2smM: (nothing) => mKM_IO2smM [IO2smM]
   rate = (scaleGate * stim * (mKM_infin - mKM_IO2smM) / tau_mKM)
   with mKM_infin = (1.0 / (1.0 + exp( - (0.1 * (35.0 + Voltage_IO2smM))))) molecules.um-2, tau_mKM = (200.0 / (3.3 * q10 * (exp((0.025 * (35.0 + Voltage_IO2smM))) + exp( - (0.05 * (35.0 + Voltage_IO2smM)))))) molecules.um-2.s-1
   in IO2smM
186. CaP2Gate_m_spinydistden: (nothing) => mCaP2_spDM [spDM]
   rate = (1000.0 * stim * (mCaP2_infin - mCaP2_spDM) / tau_mCaP2)
   with mCaP2_infin = (alpha_mCaP2 / (alpha_mCaP2 + beta_mCaP2)) molecules.um-2, tau_mCaP2 = (1.0 / (q10 * (alpha_mCaP2 + beta_mCaP2))), beta_mCaP2 = (E / (F + exp(((G + v_spinyDM) / H)))), H = 14.5 1, G = 74 1, F = 1 1, E = 35, alpha_mCaP2 = (A / (B + exp(((C + v_spinyDM) / D)))), v_spinyDM = Voltage_spDM mV, D = -12.5 1, C = -8 1, B = 1 1, A = 8.5
   in spDM
187. CaTGate_m_IO2spM: (nothing) => mCaT_IO2spM [IO2spM]
   rate = (scaleGate * stim * (mCaT_infin - mCaT_IO2spM) / tau_mCaT)
   with mCaT_infin = (alpha_mCaT / (alpha_mCaT + beta_mCaT)) molecules.um-2, tau_mCaT = (1.0 / (q10 * (alpha_mCaT + beta_mCaT))) molecules.um-2.s-1, alpha_mCaT = (A / (B + exp(((C + Voltage_IO2spM) / D)))), D = -8 1, C = 21 1, B = 1 1, A = 2.6, beta_mCaT = (E / (F + exp(((G + Voltage_IO2spM) / H)))), H = 4 1, G = 40 1, F = 1 1, E = 0.18
   in IO2spM
188. CaTGate_m_IO6spM: (nothing) => mCaT_IO6spM [IO6spM]
   rate = (1000.0 * stim * (mCaT_infin - mCaT_IO6spM) / tau_mCaT)
   with mCaT_infin = (alpha_mCaT / (alpha_mCaT + beta_mCaT)) molecules.um-2, tau_mCaT = (1.0 / (q10 * (alpha_mCaT + beta_mCaT))) molecules.um-2.s-1, alpha_mCaT = (A / (B + exp(((C + Voltage_IO6spM) / D)))), D = -8 1, C = 21 1, B = 1 1, A = 2.6, beta_mCaT = (E / (F + exp(((G + Voltage_IO6spM) / H)))), H = 4 1, G = 40 1, F = 1 1, E = 0.18
   in IO6spM
189. KDGate_h_smoothdistdenlong: (nothing) => hKD_smDlongM [smDlongM]
   rate = (1000.0 * stim * (hKD_infin - hKD_smDlongM) / tau_hKD)
   with hKD_infin = (alpha_hKD / (alpha_hKD + beta_hKD)) molecules.um-2, tau_hKD = (1.0 / (1.6 * q10 * (alpha_hKD + beta_hKD))) molecules.um-2.s-1, beta_hKD = (E / (F + exp(((G + Voltage_smDlongM) / H)))), H = -8 1, G = 83 1, F = 1 1, E = 0.0055, alpha_hKD = (A / (B + exp(((C + Voltage_smDlongM) / D)))), D = 8 1, C = 89 1, B = 1 1, A = 0.0015
   in smDlongM
190. KC3Gate_z_IO4smM: (nothing) => zKC3_IO4smM [IO4smM]
   modifier: Ca_shell_IO4sm [IO4sm]
   rate = (1000.0 * stim * (zKC3_infin - zKC3_IO4smM) / tau_zKC3)
   with zKC3_infin = (1.0 / (1.0 + alpha_zKC3)) molecules.um-2, alpha_zKC3 = (400.0 / Ca_shell_IO4sm) 1.0E-12 m2.item-1
   in IO4smM
191. D28k_d: D28k_spine [spine] => (nothing)
   modifier: D28k_adjacent_dendrite [adjacent dendrite]
   rate = (0.75 * spineBiochemon * D * (D28k_spine - D28k_adjacent_dendrite) * (rneck ^ 2.0) / lneck / (rspine ^ 3.0))
   with D = 28 um2.s-1
   in spine
192. K23Gate_m_maindend: (nothing) => mK23_MM [MM]
   rate = (1000.0 * stim * (mK23_infin - mK23_MM) / tau_mK23)
   with mK23_infin = (25.0 / (25.0 + beta_mK23)), tau_mK23 = (1.0 / (25.0 + beta_mK23)), beta_mK23 = (E / (F + exp(((G + v_MM) / H)))), H = 10 1, G = 5 1, F = 0 1, E = 0.075 1.0E-12 m2.s.item-1
   in MM
193. CaTGate_h_spinydistden: (nothing) => hCaT_spDM [spDM]
   rate = (1000.0 * stim * (hCaT_infin - hCaT_spDM) / tau_hCaT)
   with hCaT_infin = (alpha_hCaT / (alpha_hCaT + beta_hCaT)) molecules.um-2, tau_hCaT = (1.0 / (q10 * (alpha_hCaT + beta_hCaT))) molecules.um-2.s-1, beta_hCaT = (E / (F + exp(((G + v_spinyDM) / H)))), H = -10 1, G = 50 1, F = 1 1, E = 0.19, alpha_hCaT = (A / (B + exp(((C + v_spinyDM) / D)))), v_spinyDM = Voltage_spDM mV, D = 8 1, C = 40 1, B = 1 1, A = 0.0025
   in spDM
194. KC3Gate_z_smoothdistdenshort: (nothing) => zKC3_smDshortM [smDshortM]
   modifiers: Ca_shell_smooth_distal_dendrite_short [smooth distal dendrite short], Ca_smooth_distal_dendrite_short [smooth distal dendrite short]
   rate = (1000.0 * stim * (zKC3_infin - zKC3_smDshortM) / tau_zKC3)
   with zKC3_infin = (1.0 / (1.0 + alpha_zKC3)) molecules.um-2, alpha_zKC3 = (400.0 / (Ca_shell_smooth_distal_dendrite_short + Ca_smooth_distal_dendrite_short - Ca_basal)) 1.0E-12 m2.item-1
   in smDshortM
195. CaTGate_h_IO3smM: (nothing) => hCaT_IO3smM [IO3smM]
   rate = (1000.0 * stim * (hCaT_infin - hCaT_IO3smM) / tau_hCaT)
   with hCaT_infin = (alpha_hCaT / (alpha_hCaT + beta_hCaT)) molecules.um-2, tau_hCaT = (1.0 / (q10 * (alpha_hCaT + beta_hCaT))) molecules.um-2.s-1, beta_hCaT = (E / (F + exp(((G + Voltage_IO3smM) / H)))), H = -10 1, G = 50 1, F = 1 1, E = 0.19, alpha_hCaT = (A / (B + exp(((C + Voltage_IO3smM) / D)))), D = 8 1, C = 40 1, B = 1 1, A = 0.0025
   in IO3smM
196. KC3Gate_m_IO2smM: (nothing) => mKC3_IO2smM [IO2smM]
   rate = (scaleGate * stim * (mKC3_infin - mKC3_IO2smM) / tau_mKC3)
   with mKC3_infin = (7.5 / (7.5 + beta_mKC3)) molecules.um-2, tau_mKC3 = (1.0 / (7.5 + beta_mKC3)) molecules.um-2.s-1, beta_mKC3 = (E / (F + exp(((G + Voltage_IO2smM) / H)))) 1.0E-12 m2.item-1, H = 14.9 1, G = -35 1, F = 0 1, E = 0.11 1.0E-24 m2.s.item-1
   in IO2smM
197. CGbinding: Ca_spine [spine] + CG_spine [spine] <=> CGB_spine [spine]
   rate = (((Kf * Ca_spine) * CG_spine) - (Kr * CGB_spine))
   with Kf = (1000.0 * spineBiochemon) s-1.uM-1, Kr = (19000.0 * spineBiochemon) s-1
   in spine
198. K23Gate_m_IO4spM: (nothing) => mK23_IO4spM [IO4spM]
   rate = (1000.0 * stim * (mK23_infin - mK23_IO4spM) / tau_mK23)
   with mK23_infin = (25.0 / (25.0 + beta_mK23)), tau_mK23 = (1.0 / (25.0 + beta_mK23)), beta_mK23 = (E / (F + exp(((G + Voltage_IO4spM) / H)))), H = 10 1, G = 5 1, F = 0 1, E = 0.075 1.0E-12 m2.s.item-1
   in IO4spM
199. KDGate_m_IO4smM: (nothing) => mKD_IO4smM [IO4smM]
   rate = (1000.0 * stim * (mKD_infin - mKD_IO4smM) / tau_mKD)
   with mKD_infin = (alpha_mKD / (alpha_mKD + beta_mKD)) molecules.um-2, tau_mKD = (10.0 / (q10 * (alpha_mKD + beta_mKD))) molecules.um-2.s-1, beta_mKD = (E / (F + exp(((G + Voltage_IO4smM) / H)))), H = 14.5 1, G = 99 1, F = 1 1, E = 35, alpha_mKD = (A / (B + exp(((C + Voltage_IO4smM) / D)))), D = -12.5 1, C = 17 1, B = 1 1, A = 8.5
   in IO4smM
200. CalciumBuffering_SmoothDendrite1: (nothing) => Ca_shell_IO1sp [IO1sp]
   rate = (bufferon * (Ca_inf - Ca_shell_IO1sp) / taur)
   in IO1sp
201. KhhGate_m_IO3spM: (nothing) => mKhh_IO3spM [IO3spM]
   rate = (1000.0 * stim * (mKhh_infin - mKhh_IO3spM) / tau_mKhh)
   with tau_mKhh = (1.0 / (q10 * (alpha_mKhh + beta_mKhh))) molecules.um-2.s-1, mKhh_infin = (alpha_mKhh / (alpha_mKhh + beta_mKhh)) molecules.um-2, beta_mKhh = (0.125 * exp( - (0.0125 * (65.0 + Voltage_IO3spM)))), alpha_mKhh = (0.01 * ((10.0 * (abs( - (0.1 * (55.0 + Voltage_IO3spM))) < 1.0E-6) * (1.0 + (0.05 * (55.0 + Voltage_IO3spM)))) - ((abs( - (0.1 * (55.0 + Voltage_IO3spM))) > 1.0E-6) * (55.0 + Voltage_IO3spM) / ( - 1.0 + exp( - (0.1 * (55.0 + Voltage_IO3spM)))))))
   in IO3spM
202. K23Gate_z_IO4spM: (nothing) => zK23_IO4spM [IO4spM]
   modifier: Ca_shell_IO4sp [IO4sp]
   rate = (1000.0 * stim * (zK23_infin - zK23_IO4spM) / tau_zK23)
   with zK23_infin = (1.0 / (1.0 + alpha_zK23)) molecules.um-2, alpha_zK23 = (20.0 / Ca_shell_IO4sp) 1.0E-12 m2.item-1
   in IO4spM
203. KAGate_m_IO3smM: (nothing) => mKA_IO3smM [IO3smM]
   rate = (1000.0 * stim * (mKA_infin - mKA_IO3smM) / tau_mKA)
   with mKA_infin = (alpha_mKA / (alpha_mKA + beta_mKA)) molecules.um-2, tau_mKA = (1.0 / (q10 * (alpha_mKA + beta_mKA))) molecules.um-2.s-1, beta_mKA = (E / (F + exp(((G + Voltage_IO3smM) / H)))), H = 4 1, G = 30 1, F = 1 1, E = 0.49, alpha_mKA = (A / (B + exp(((C + Voltage_IO3smM) / D)))), D = -12 1, C = 27 1, B = 1 1, A = 1.4
   in IO3smM
204. KAGate_m_IO1spM: (nothing) => mKA_IO1spM [IO1spM]
   rate = (scaleGate * stim * (mKA_infin - mKA_IO1spM) / tau_mKA)
   with unitFactor = (1.0 / 6.02214179E11) pA.s.mol.molecules-1.C-1, mKA_infin = (alpha_mKA / (alpha_mKA + beta_mKA)) molecules.um-2, tau_mKA = (1.0 / (q10 * (alpha_mKA + beta_mKA))) molecules.um-2.s-1, beta_mKA = (E / (F + exp(((G + Voltage_IO1spM) / H)))), H = 4 1, G = 30 1, F = 1 1, E = 0.49, alpha_mKA = (A / (B + exp(((C + Voltage_IO1spM) / D)))), D = -12 1, C = 27 1, B = 1 1, A = 1.4
   in IO1spM
205. KDGate_m_IO3spM: (nothing) => mKD_IO3spM [IO3spM]
   rate = (1000.0 * stim * (mKD_infin - mKD_IO3spM) / tau_mKD)
   with mKD_infin = (alpha_mKD / (alpha_mKD + beta_mKD)) molecules.um-2, tau_mKD = (10.0 / (q10 * (alpha_mKD + beta_mKD))) molecules.um-2.s-1, beta_mKD = (E / (F + exp(((G + Voltage_IO3spM) / H)))), H = 14.5 1, G = 99 1, F = 1 1, E = 35, alpha_mKD = (A / (B + exp(((C + Voltage_IO3spM) / D)))), D = -12.5 1, C = 17 1, B = 1 1, A = 8.5
   in IO3spM
206. CalciumBuffering_SpinyDendrite0: (nothing) => Ca_shell_IO2sm [IO2sm]
   rate = (bufferon * (Ca_inf - Ca_shell_IO2sm) / taur)
   in IO2sm
207. KAGate_m_IO4smM: (nothing) => mKA_IO4smM [IO4smM]
   rate = (1000.0 * stim * (mKA_infin - mKA_IO4smM) / tau_mKA)
   with mKA_infin = (alpha_mKA / (alpha_mKA + beta_mKA)) molecules.um-2, tau_mKA = (1.0 / (q10 * (alpha_mKA + beta_mKA))) molecules.um-2.s-1, beta_mKA = (E / (F + exp(((G + Voltage_IO4smM) / H)))), H = 4 1, G = 30 1, F = 1 1, E = 0.49, alpha_mKA = (A / (B + exp(((C + Voltage_IO4smM) / D)))), D = -12 1, C = 27 1, B = 1 1, A = 1.4
   in IO4smM
208. KC3Gate_z_IO1spM: (nothing) => zKC3_IO1spM [IO1spM]
   modifier: Ca_shell_IO1sp [IO1sp]
   rate = (scaleGate * stim * (zKC3_infin - zKC3_IO1spM) / tau_zKC3)
   with zKC3_infin = (1.0 / (1.0 + alpha_zKC3)) molecules.um-2, alpha_zKC3 = (400.0 / Ca_shell_IO1sp) 1.0E-12 m2.item-1
   in IO1spM
209. CaEGate_m_IO5spM: (nothing) => mCaE_IO5spM [IO5spM]
   rate = (1000.0 * stim * (mCaE_infin - mCaE_IO5spM) / tau_mCaE)
   with mCaE_infin = (alpha_mCaE / (alpha_mCaE + beta_mCaE)) molecules.um-2, tau_mCaE = (4.0 / (q10 * (alpha_mCaE + beta_mCaE))) molecules.um-2.s-1, beta_mCaE = (E / (F + exp(((G + Voltage_IO5spM) / H)))), H = 4 1, G = 26 1, F = 1 1, E = 0.18, alpha_mCaE = (A / (B + exp(((C + Voltage_IO5spM) / D)))), D = -8 1, C = 7 1, B = 1 1, A = 2.6
   in IO5spM
210. KMGate_m_IO6spM: (nothing) => mKM_IO6spM [IO6spM]
   rate = (1000.0 * stim * (mKM_infin - mKM_IO6spM) / tau_mKM)
   with mKM_infin = (1.0 / (1.0 + exp( - (0.1 * (35.0 + Voltage_IO6spM))))) molecules.um-2, tau_mKM = (200.0 / (3.3 * q10 * (exp((0.025 * (35.0 + Voltage_IO6spM))) + exp( - (0.05 * (35.0 + Voltage_IO6spM)))))) molecules.um-2.s-1
   in IO6spM
211. CaEGate_m_IO4smM: (nothing) => mCaE_IO4smM [IO4smM]
   rate = (1000.0 * stim * (mCaE_infin - mCaE_IO4smM) / tau_mCaE)
   with mCaE_infin = (alpha_mCaE / (alpha_mCaE + beta_mCaE)) molecules.um-2, tau_mCaE = (4.0 / (q10 * (alpha_mCaE + beta_mCaE))) molecules.um-2.s-1, beta_mCaE = (E / (F + exp(((G + Voltage_IO4smM) / H)))), H = 4 1, G = 26 1, F = 1 1, E = 0.18, alpha_mCaE = (A / (B + exp(((C + Voltage_IO4smM) / D)))), D = -8 1, C = 7 1, B = 1 1, A = 2.6
   in IO4smM
212. KAGate_h_adjden: (nothing) => hKA_AM [AM]
   rate = (1000.0 * stim * (hKA_infin - hKA_AM) / tau_hKA)
   with tau_hKA = (1.0 / (q10 * (alpha_hKA + beta_hKA))), hKA_infin = (alpha_hKA / (alpha_hKA + beta_hKA)) molecules.um-2, beta_hKA = (E / (F + exp(((G + v_AM) / H)))), H = -10 1, G = 13 1, F = 1 1, E = 1.3, alpha_hKA = (A / (B + exp(((C + v_AM) / D)))), D = 8 1, C = 50 1, B = 1 1, A = 0.0175
   in AM
213. CalciumBuffering: (nothing) => Ca_shell_soma [soma]
   rate = (bufferon * (Ca_inf - Ca_shell_soma) / taur)
   in soma
214. KhhGate_m_spinydistden: (nothing) => mKhh_spDM [spDM]
   rate = (1000.0 * stim * (mKhh_infin - mKhh_spDM) / tau_mKhh)
   with tau_mKhh = (1.0 / (q10 * (alpha_mKhh + beta_mKhh))) molecules.um-2.s-1, mKhh_infin = (alpha_mKhh / (alpha_mKhh + beta_mKhh)) molecules.um-2, beta_mKhh = (0.125 * exp( - (0.0125 * (65.0 + v_spinyDM)))), alpha_mKhh = (0.01 * ((10.0 * (abs( - (0.1 * (55.0 + v_spinyDM))) < 1.0E-6) * (1.0 + (0.05 * (55.0 + v_spinyDM)))) - ((abs( - (0.1 * (55.0 + v_spinyDM))) > 1.0E-6) * (55.0 + v_spinyDM) / ( - 1.0 + exp( - (0.1 * (55.0 + v_spinyDM))))))), v_spinyDM = Voltage_spDM mV
   in spDM
215. CaTGate_m_smoothdistdenlong: (nothing) => mCaT_smDlongM [smDlongM]
   rate = (1000.0 * stim * (mCaT_infin - mCaT_smDlongM) / tau_mCaT)
   with mCaT_infin = (alpha_mCaT / (alpha_mCaT + beta_mCaT)) molecules.um-2, tau_mCaT = (1.0 / (q10 * (alpha_mCaT + beta_mCaT))) molecules.um-2.s-1, alpha_mCaT = (A / (B + exp(((C + Voltage_smDlongM) / D)))), D = -8 1, C = 21 1, B = 1 1, A = 2.6, beta_mCaT = (E / (F + exp(((G + Voltage_smDlongM) / H)))), H = 4 1, G = 40 1, F = 1 1, E = 0.18
   in smDlongM
216. CaEGate_m_IO3smM: (nothing) => mCaE_IO3smM [IO3smM]
   rate = (1000.0 * stim * (mCaE_infin - mCaE_IO3smM) / tau_mCaE)
   with mCaE_infin = (alpha_mCaE / (alpha_mCaE + beta_mCaE)) molecules.um-2, tau_mCaE = (4.0 / (q10 * (alpha_mCaE + beta_mCaE))) molecules.um-2.s-1, beta_mCaE = (E / (F + exp(((G + Voltage_IO3smM) / H)))), H = 4 1, G = 26 1, F = 1 1, E = 0.18, alpha_mCaE = (A / (B + exp(((C + Voltage_IO3smM) / D)))), D = -8 1, C = 7 1, B = 1 1, A = 2.6
   in IO3smM
217. KDGate_m_IO1smM: (nothing) => mKD_IO1smM [IO1smM]
   rate = (scaleGate * stim * (mKD_infin - mKD_IO1smM) / tau_mKD)
   with mKD_infin = (alpha_mKD / (alpha_mKD + beta_mKD)) molecules.um-2, tau_mKD = (10.0 / (q10 * (alpha_mKD + beta_mKD))) molecules.um-2.s-1, beta_mKD = (E / (F + exp(((G + Voltage_IO1smM) / H)))), H = 14.5 1, G = 99 1, F = 1 1, E = 35, alpha_mKD = (A / (B + exp(((C + Voltage_IO1smM) / D)))), D = -12.5 1, C = 17 1, B = 1 1, A = 8.5
   in IO1smM
218. CaTGate_m_IO4smM: (nothing) => mCaT_IO4smM [IO4smM]
   rate = (1000.0 * stim * (mCaT_infin - mCaT_IO4smM) / tau_mCaT)
   with mCaT_infin = (alpha_mCaT / (alpha_mCaT + beta_mCaT)) molecules.um-2, tau_mCaT = (1.0 / (q10 * (alpha_mCaT + beta_mCaT))) molecules.um-2.s-1, alpha_mCaT = (A / (B + exp(((C + Voltage_IO4smM) / D)))), D = -8 1, C = 21 1, B = 1 1, A = 2.6, beta_mCaT = (E / (F + exp(((G + Voltage_IO4smM) / H)))), H = 4 1, G = 40 1, F = 1 1, E = 0.18
   in IO4smM
219. CaP2Gate_m_smoothdistdenlong: (nothing) => mCaP2_smDlongM [smDlongM]
   rate = (1000.0 * stim * (mCaP2_infin - mCaP2_smDlongM) / tau_mCaP2)
   with mCaP2_infin = (alpha_mCaP2 / (alpha_mCaP2 + beta_mCaP2)) molecules.um-2, tau_mCaP2 = (1.0 / (q10 * (alpha_mCaP2 + beta_mCaP2))), beta_mCaP2 = (E / (F + exp(((G + Voltage_smDlongM) / H)))), H = 14.5 1, G = 74 1, F = 1 1, E = 35, alpha_mCaP2 = (A / (B + exp(((C + Voltage_smDlongM) / D)))), D = -12.5 1, C = -8 1, B = 1 1, A = 8.5
   in smDlongM
220. KC3Gate_z_IO1smM: (nothing) => zKC3_IO1smM [IO1smM]
   modifier: Ca_shell_IO1sm [IO1sm]
   rate = (scaleGate * stim * (zKC3_infin - zKC3_IO1smM) / tau_zKC3)
   with zKC3_infin = (1.0 / (1.0 + alpha_zKC3)) molecules.um-2, alpha_zKC3 = (400.0 / Ca_shell_IO1sm) 1.0E-12 m2.item-1
   in IO1smM
221. K23Gate_m_IO3spM: (nothing) => mK23_IO3spM [IO3spM]
   rate = (1000.0 * stim * (mK23_infin - mK23_IO3spM) / tau_mK23)
   with mK23_infin = (25.0 / (25.0 + beta_mK23)), tau_mK23 = (1.0 / (25.0 + beta_mK23)), beta_mK23 = (E / (F + exp(((G + Voltage_IO3spM) / H)))), H = 10 1, G = 5 1, F = 0 1, E = 0.075 1.0E-12 m2.s.item-1
   in IO3spM
222. K23Gate_z_smoothdistdenshort: (nothing) => zK23_smDshortM [smDshortM]
   modifiers: Ca_shell_smooth_distal_dendrite_short [smooth distal dendrite short], Ca_smooth_distal_dendrite_short [smooth distal dendrite short]
   rate = (1000.0 * stim * (zK23_infin - zK23_smDshortM) / tau_zK23)
   with zK23_infin = (1.0 / (1.0 + alpha_zK23)) molecules.um-2, alpha_zK23 = (20.0 / (Ca_shell_smooth_distal_dendrite_short + Ca_smooth_distal_dendrite_short - Ca_basal)) 1.0E-12 m2.item-1
   in smDshortM
223. CaP2Gate_m_IO2smM: (nothing) => mCaP2_IO2smM [IO2smM]
   rate = (scaleGate * stim * (mCaP2_infin - mCaP2_IO2smM) / tau_mCaP2)
   with mCaP2_infin = (alpha_mCaP2 / (alpha_mCaP2 + beta_mCaP2)) molecules.um-2, tau_mCaP2 = (1.0 / (q10 * (alpha_mCaP2 + beta_mCaP2))) molecules.um-2.s-1, beta_mCaP2 = (E / (F + exp(((G + Voltage_IO2smM) / H)))), H = 14.5 1, G = 74 1, F = 1 1, E = 35, alpha_mCaP2 = (A / (B + exp(((C + Voltage_IO2smM) / D)))), D = -12.5 1, C = -8 1, B = 1 1, A = 8.5
   in IO2smM
224. CaD28k_med_adjacent dendrite: D28k_adjacent_dendrite [adjacent dendrite] + Ca_adjacent_dendrite [adjacent dendrite] <=> D28kB_adjacent_dendrite [adjacent dendrite]
   rate = (((Kf * D28k_adjacent_dendrite) * Ca_adjacent_dendrite) - (Kr * D28kB_adjacent_dendrite))
   with Kf = (43.5 * biochemOn) s-1.uM-1, Kr = (35.8 * biochemOn) s-1
   in adjacent dendrite

This is Brown et al 2010 Purkinje MultiCompartmental Combined Biochem and Electrophysiol (Virtual Cell model).



cloned from '...................SherryAnn_Journal' owned by user anu
cloned from 'SherryAnn_Journal' owned by user Brown
This is the PPR Model, a simplified model of the cerebellar Purkinje neuron that combines electrophysiology with detailed biochemistry. This model accompanies the 2010 manuscript entitled "Virtual NEURON: a Strategy For Merged Biochemical and Electrophysiological Modeling" by Sherry-Ann Brown, Ion Moraru, James Schaff, and Leslie M. Loew.

The PPR model developed in NEURON can be accessed in ModelDb (http://senselab.med.yale.edu/ModelDb/) by searching for the authors. 

Compartment mapping to manuscript description in Figure 1b:

i - soma
ii - maindendite
iii - smoothdistaldendriteshort
iv - smoothdistaldendritelong
v - spinydistaldendrite
vi - adjacentdendrite
vii - spine
viii - IO1smoooth
ix - IO1spiny
x - IO2smooth
xi - IO2spiny
xii - IO3smooth
xiii - IO3spiny
xiv - IO4smooth
xv - IO4spiny
xvi - IO5spiny
xvii - IO6spiny (part 4 of 8)